Pathway: adenosylcobalamin biosynthesis
Organism: Paramagnetospirillum magneticum (strain ATCC 700264 / AMB-1) (Magnetospirillum magneticum)

Class: Cofactor biosynthesis

Sub-pathway: cob(II)yrinate a,c-diamide from sirohydrochlorin (anaerobic route)
Step 6 of 10: Cobalt-precorrin-5B C(1)-methyltransferase, gene cbiD (amb2642), UniProt Q2W3X9, EC 2.1.1.195
  Co-precorrin-5B + S-adenosyl-L-methionine = Co-precorrin-6A + S-adenosyl-L-homocysteine [RHEA:26285]
  Function: Catalyzes the methylation of C-1 in cobalt-precorrin-5B to form cobalt-precorrin-6A.
  Evidence for the pathway: by sequence model
